2,3,4,5,6-pentabromotoluene
Cavia porcellus, Comparative Toxicogenomics Database, MeSH C053745

Interactions in context:
- 2,3,4,5,6-pentabromotoluene binds to and results in increased activity of AHR protein (PMID 15099731)
